HXT11 (SGD:S000005516)
Organism: Saccharomyces cerevisiae S288C
Type: Gene Ontology causal activity model

Annotated activities:
- HXT11 has D-glucose transmembrane transporter activity [PMID 10618490]
- HXT11 has fructose transmembrane transporter activity [PMID 10618490]
- HXT11 has galactose transmembrane transporter activity [PMID 10618490]
- HXT11 has mannose transmembrane transporter activity [PMID 10618490]
- HXT11 acts in xylitol transmembrane transport [PMID 26996892]
- HXT11 acts in hexose transmembrane transport [PMID 10618490]
Other statements:
- HXT11 (located in cell periphery) [PMID 26928762]